MetR - Vibrionales
Vibrionales, RegPrecise 3

Biological process: Methionine biosynthesis
Effector: Homocysteine
Regulator family: LysR
Regulator type: Transcription factor
Regulation mode: repressor (activator)
Genomes: Vibrio vulnificus CMCP6 (6 genes); Vibrio parahaemolyticus RIMD 2210633 (7 genes); Vibrio cholerae O1 biovar eltor str. N16961 (5 genes); Photobacterium profundum SS9 (4 genes); Vibrio fischeri ES114 (5 genes); Vibrio angustum S14 (4 genes); Vibrio salmonicida LFI1238 (3 genes); Vibrio shilonii AK1 (4 genes); Vibrio splendidus LGP32 (5 genes); Vibrio harveyi ATCC BAA-1116 (7 genes)
Most common sites: ATGAAAAAACTGCAT, TTGAGAAAAATTCAT, ATGAAAAGCATTCAT, ATGAAGAAACTGCAT, ATGAATTTCCTTCAT, ATGAATTTTTCTAAT

Regulated gene orthologs, most conserved first:
- glyA (Serine hydroxymethyltransferase (EC 2.1.2.1)): 10 of 10 genomes (VV1_0286, VP0715, VC0941, PBPRA0795, VF_0695, VAS14_16581, VSAL_I0864, VSAK1_10503, VS_2373, VIBHAR_01208)
- metR (Homocysteine-responsive transcriptional regulator of methionine metabolism, LysR family): 9 of 10 genomes (VV1_2218, VP1976, VC1706, PBPRA1378, VF_1722, VSAL_I0860, VSAK1_00947, VS_1144, VIBHAR_02773)
- metE (5-methyltetrahydropteroyltriglutamate--homocysteine methyltransferase (EC 2.1.1.14)): 8 of 10 genomes (VV1_2219, VP1974, VC1704, PBPRA1379, VF_1721, VSAK1_00952, VS_1145, VIBHAR_02772)
- metF (5,10-methylenetetrahydrofolate reductase (EC 1.5.1.20)): 8 of 10 genomes (VV1_1366, VP2763, VC2685, PBPRA0263, VF_2309, VSAL_I2762, VSAK1_09463, VIBHAR_00047)
- PF08908 (Protein of unknown function DUF1852): 5 of 10 genomes (VV20997, VP1992, VAS14_12469, VS_1283, VIBHAR_02801)
- metE2 (Methionine synthase II, vitamin-B12 independent (EC 2.1.1.14)): 5 of 10 genomes (VV20996, VP1991, VAS14_12464, VS_1282, VIBHAR_02800)
- pfl (Pyruvate formate-lyase (EC 2.3.1.54)): 3 of 10 genomes (VF_A0142, VAS14_11629, VIBHAR_02963)
